MCM9 (Homo sapiens): relations recorded in Comparative Toxicogenomics Database

MCM9 is affected by FR900359 [PMID 37730182]; N(alpha)-methyl-L-tryptophan [PMID 31054353]; Resveratrol [PMID 23557933]; acrylamide [PMID 32763439]; aldehyde [PMID 25014914]; all-trans-retinoic acid [PMID 33167477]; benzo[a]pyrene diol epoxide I [PMID 19150397]; caffeine [PMID 35688186]; endosulfan [PMID 26615145]; methyl methanesulfonate [PMID 23649840]; methylmercury chloride [PMID 28001369]; nickel sulfate [PMID 22714537]; potassium chromate [PMID 22714537]; propanal [PMID 26079696]; sodium arsenite [PMID 22714537]; valproic acid [PMID 28001369].